MAU2 (Homo sapiens): relations recorded in Comparative Toxicogenomics Database
This database curates links between chemicals and genes. Its gene-to-gene pairs are inferred by rule, often only because both genes are linked to the same chemical, so the cited papers may not show a direct effect.

MAU2 has its expression controlled by PPARA [PMID 19710929].
MAU2 has its state changed by AQP7 [PMID 11972053, 32406909]; AQP9 [PMID 11972053, 19341753, 32406909]; AS3MT [PMID 28537708, 32406909]; CTSL [PMID 23968587, 32406909]; GSTO1 [PMID 16930657, 32406909]; PNP [PMID 12928150, 19248796, 32406909]; SLCO1B1 [PMID 16479312, 32406909].
MAU2 is affected by Arsenic Trioxide [PMID 22521957]; N(alpha)-methyl-L-tryptophan [PMID 31054353]; Selenium [PMID 19244175]; Vitamin E [PMID 19244175]; aristolochic acid A [PMID 33212167]; arsenite(3-) [PMID 32406909]; atrazine [PMID 22378314]; bisphenol A [PMID 25047013, 31601247, 35192832]; methyl methanesulfonate [PMID 23649840]; ozone [PMID 35430440]; pirinixic acid [PMID 19710929]; trichostatin A [PMID 28542535]; valproic acid [PMID 25979313, 28001369].
MAU2 is in a complex with G3BP1.